Regulation of the canonical mTORC1 signaling via ubiquitination and deubiquitination of RHEB by RNF152 and USP4, respectively (Human)
GO-CAM causal activity model. Organism: Homo sapiens.
Gene products: AKT1, EIF4E, EIF4EBP1, MTOR, RHEB, RNF152, RPS6, RPS6KB1, RPS6KB2, TSC2, USP4

Activities in causal order:
1. ubiquitin protein ligase activity, enabled by RNF152 [direct assay: PMID 30514904]
   input: RHEB [PMID 30514904]
   part of: protein monoubiquitination (part of negative regulation of TORC1 signaling) [PMID 30514904]
   directly positively regulates (+) step 4 (TSC2 GTPase activator activity) [direct assay: PMID 30514904]

2. protein serine/threonine kinase activity, enabled by AKT1 [direct assay: PMID 30514904]
   input: USP4 [PMID 30514904]
   part of: positive regulation of TORC1 signaling (part of cellular response to epidermal growth factor stimulus) [PMID 30514904]
   directly positively regulates (+) step 3 (USP4 cysteine-type deubiquitinase activity) [direct assay: PMID 30514904]

3. cysteine-type deubiquitinase activity, enabled by USP4 [direct assay: PMID 30514904]
   input: RHEB [PMID 30514904]
   part of: positive regulation of TORC1 signaling [PMID 30514904]
   directly negatively regulates (-) step 4 (TSC2 GTPase activator activity) [direct assay: PMID 30514904]

4. GTPase activator activity, enabled by TSC2 [direct assay: PMID 12906785, PMID 24529379, PMID 9045618]
   input: RHEB [PMID 24529379, PMID 9045618]
   occurs in: lysosomal membrane [PMID 24529379]
   part of: negative regulation of TORC1 signaling (part of cellular response to starvation) [PMID 12906785, PMID 9045618]
   directly negatively regulates (-) step 5 (RHEB protein serine/threonine kinase activator activity) [direct assay: PMID 12906785, PMID 24529379, PMID 9045618]

5. protein serine/threonine kinase activator activity, enabled by RHEB [direct assay: PMID 15854902, PMID 29236692]
   input: MTOR [PMID 15854902, PMID 29236692]
   occurs in: lysosomal membrane [PMID 24529379]
   part of: positive regulation of TORC1 signaling (part of cellular response to nutrient levels) [PMID 29236692]
   directly positively regulates (+) step 10 (MTOR protein serine/threonine kinase activity) [direct assay: PMID 15854902, PMID 29236692]; step 6 (MTOR protein serine/threonine kinase activity) [direct assay: PMID 15854902, PMID 29236692]

6. protein serine/threonine kinase activity, enabled by MTOR [direct assay: PMID 12087098, PMID 29750193]
   input: RPS6KB2 [PMID 12087098, PMID 29750193]; RPS6KB1 [PMID 29750193]
   occurs in: lysosomal membrane [PMID 30956113]
   part of: TORC1 signaling (part of cellular response to nutrient levels) [PMID 12087098]
   directly positively regulates (+) step 8 (RPS6KB2 protein serine/threonine kinase activity) [direct assay: PMID 12087098, PMID 29750193]; step 7 (RPS6KB1 protein serine/threonine kinase activity) [direct assay: PMID 12087098, PMID 29750193]

7. protein serine/threonine kinase activity, enabled by RPS6KB1 [direct assay: PMID 1922062]
   input: RPS6 [PMID 1922062]
   part of: positive regulation of translational initiation [PMID 1922062]
   directly positively regulates (+) step 9 (RPS6 structural constituent of ribosome) [direct assay: PMID 1922062]

8. protein serine/threonine kinase activity, enabled by RPS6KB2 [direct assay: PMID 29750193]
   input: RPS6 [PMID 29750193]
   part of: positive regulation of translational initiation [PMID 29750193]
   directly positively regulates (+) step 9 (RPS6 structural constituent of ribosome) [direct assay: PMID 29750193]

9. structural constituent of ribosome, enabled by RPS6 [direct assay: PMID 34314702, PMID 8706699]
   occurs in: cytosolic ribosome [PMID 8706699]
   part of: cytoplasmic translation [PMID 34314702, PMID 8706699]

10. protein serine/threonine kinase activity, enabled by MTOR [direct assay: PMID 29750193]
   input: EIF4EBP1 [PMID 29750193]
   occurs in: lysosomal membrane [PMID 30956113]
   part of: positive regulation of translational initiation (part of TORC1 signaling (part of cellular response to nutrient levels)) [PMID 29750193]
   directly negatively regulates (-) step 11 (EIF4EBP1 translation repressor activity) [direct assay: PMID 29750193]

11. translation repressor activity, enabled by EIF4EBP1 [direct assay: PMID 22578813]
   input: EIF4E [PMID 22578813]
   part of: negative regulation of translational initiation [PMID 22578813]